Correlation between Oxidative Stress and Transforming Growth Factor-Beta in Cancers
Correlation between Oxidative Stress and Transforming Growth Factor-Beta in Cancers. Jinwook Chung, et al. Int J Mol Sci. 2021 Dec;22(24):13181. PMC8707703, F2

TGF-β signaling pathway.

Candidate Homo sapiens genes, from OCR of the figure and alias matching: AIMP2, TGFB1, TGFB2, TGFB3, KIN, TGFBR1, TGFBR2, TGFBR3, AKT1, AKT2, AKT3, PIK3CA, PIK3CB, PIK3CD, PIK3CG, PIK3R3, PIK3R4, PIK3R5, PIK3R6, PIK3R1, PIK3R2, MAPK3, NFKB1, CRK, MAPK14, MAPK1, GRAP2, AHSA1, POLDIP2, MAPK11, MAPK12, MAPK13, RHO, RHOD, RHOA, RHOB, RHOC, MAPK8, MAPK9, MAPK10
